TRP1-G alpha-11-IP3R3-CAV1 signaling complex

Organism: Homo sapiens

Subunits:
Caveolin-1 (CAV1, UniProt Q03135). May act as a scaffolding protein within caveolar membranes. Interacts directly with G-protein alpha subunits and can functionally regulate their activity (By similarity). Involved in the costimulatory signal essential for T-cell receptor (TCR)-mediated T-cell activation. Its binding to DPP4 induces T-cell proliferation and NF-kappa-B activation in a T-cell receptor/CD3-dependent manner. Recruits CTNNB1 to caveolar membranes and may regulate CTNNB1-mediated signaling through the Wnt pathway.
Guanine nucleotide-binding protein subunit alpha-11 (GNA11, UniProt P29992). Guanine nucleotide-binding proteins (G proteins) are involved as modulators or transducers in various transmembrane signaling systems. Acts as an activator of phospholipase C
Inositol 1,4,5-trisphosphate receptor type 3 (ITPR3, UniProt Q14573). Receptor for inositol 1,4,5-trisphosphate, a second messenger that mediates the release of intracellular calcium
Short transient receptor potential channel 1 (TRPC1, UniProt P48995). Thought to form a receptor-activated non-selective calcium permeant cation channel. Probably is operated by a phosphatidylinositol second messenger system activated by receptor tyrosine kinases or G-protein coupled receptors. Seems to be also activated by intracellular calcium store depletion